A KEGG ortholog group

Functional classification
- KEGG Orthology (KO) > Brite Hierarchies > Protein families: metabolism > Peptidases and inhibitors
- Peptidases and inhibitors > Cysteine peptidases > Family C2: calpain family

The ortholog described above: calpain-type cysteine protease DEK1
KEGG ortholog K25378
Symbol: DEK1
EC: 3.4.22.-

Genes in model organisms
- Arabidopsis thaliana (thale cress): DEK1
- Oryza sativa japonica (Japanese rice): 49D11.1

References
- Lid SE et al. The defective kernel 1 (dek1) gene required for aleurone cell development in the endosperm of maize grains encodes a membrane protein of the calpain gene superfamily. Proc Natl Acad Sci U S A 99:5460-5 (2002) doi:10.1073/pnas.042098799
